Organism: Staphylococcus aureus (strain Mu50 / ATCC 700699)

Member: N-acetylglucosaminyldiphosphoundecaprenol N-acetyl-beta-D-mannosaminyltransferase, gene tarA (SAV0636), UniProt Q99VX9, EC 2.4.1.187
  UDP-N-acetyl-alpha-D-mannosamine + N-acetyl-alpha-D-glucosaminyl-di-trans,octa-cis-undecaprenyl diphosphate = N-acetyl-beta-D-mannosaminyl-(1->4)-N-acetyl-alpha-D-glucosaminyl di-trans,octa-cis-undecaprenyl diphosphate + UDP + H(+) [RHEA:16053]
  Evidence for the pathway: curator inference
Member: Ribitol-5-phosphate cytidylyltransferase 1, gene tarI1 (SAV0255), UniProt Q99WW8, EC 2.7.7.40
  D-ribitol 5-phosphate + CTP + H(+) = CDP-L-ribitol + diphosphate [RHEA:12456]
  Function: Catalyzes the transfer of the cytidylyl group of CTP to D-ribitol 5-phosphate.
  Evidence for the pathway: by sequence model
Member: Ribitol-5-phosphate cytidylyltransferase 2, gene tarI2 (SAV0251), UniProt P65176, EC 2.7.7.40
  D-ribitol 5-phosphate + CTP + H(+) = CDP-L-ribitol + diphosphate [RHEA:12456]
  Evidence for the pathway: by sequence model
Member: Poly(ribitol-phosphate) beta-N-acetylglucosaminyltransferase TarS, gene tarS (SAV0258), UniProt A0A0H3JPC6, EC 2.4.1.355
  4-O-[(D-ribitylphospho)(n)-di{(2R)-glycerylphospho}]-N-acetyl-beta-D-mannosaminyl-(1->4)-N-acetyl-alpha-D-glucosaminyl di-trans,octa-cis-undecaprenyl diphosphate + n UDP-N-acetyl-alpha-D-glucosamine = 4-O-([2-N-acetyl-beta-D-glucosaminyl-1-D-ribitylphospho](n)-di{[2R]-1-glycerylphospho})-N-acetyl-beta-D-mannosaminyl-(1->4)-N-acetyl-alpha-D-glucosaminyl di-trans,octa-cis-undecaprenyl diphosphate + n UDP + n H(+) [RHEA:55672] PMID:27973583
  Cofactors: Mn(2+)
  Evidence for the pathway: experimental (PMID:27973583)

Pathway: poly(ribitol phosphate) teichoic acid biosynthesis (cell wall biogenesis) in Staphylococcus aureus (strain Mu50 / ATCC 700699).
